One subsystem of OptFlux repository model AraGEM, a genome-scale metabolic model of Arabidopsis thaliana: 11 reactions and 67 genes.

- Oxygen_c + 2 6-Hydroxynicotinate -> 2 2,5-Dihydroxypyridine + 2 CO2_c in the cytosol. omega-3 fatty acid desaturase, chloroplast (FAD7) (FADD) (EC 1.14.99.-), encoded by PDS3.
- L-Aspartate_c + Oxygen_c -> Iminoaspartate + H2O2 in the cytosol. L-aspartate oxidase family (EC 1.4.3.16), encoded by AO.
- Iminoaspartate + Glycerone phosphate_c -> Pyridine-2,3-dicarboxylate + 2 H2O_c + Orthophosphate_c in the cytosol. QS (QUINOLINATE SYNTHASE), quinolinate synthetase A, encoded by QS.
- ATP_c + Deamino-NAD+ + L-Glutamine_c + H2O_c -> AMP_c + Pyrophosphate_c + NAD+ + L-Glutamate_c in the cytosol. carbon-nitrogen hydrolase family protein (EC 6.3.5.1), encoded by AT1G55090.
- Nicotinate D-ribonucleotide + Pyrophosphate_c <-> Nicotinate + 5-Phospho-alpha-D-ribose 1-diphosphate in the cytosol. nicotinate phosphoribosyltransferase family protein , NAPRTase family protein (EC 2.4.2.11), encoded by NAPRT2.
- Pyridine-2,3-dicarboxylate + 5-Phospho-alpha-D-ribose 1-diphosphate -> Nicotinate D-ribonucleotide + Pyrophosphate_c + CO2_c in the cytosol. quinolinate phosphoribosyl transferase family protein (EC 2.4.2.19), encoded by QPT.
- Nicotinate D-ribonucleotide + H2O_c <-> Nicotinate D-ribonucleoside + Orthophosphate_c in the cytosol. acid phosphatase survival protein SurE, putative (EC 3.1.3.5), encoded by AT1G72880 or AT4G14930.
- Nicotinate D-ribonucleoside + ATP_c -> Nicotinate D-ribonucleotide + ADP_c in the cytosol. protein kinase (ADK1) (EC 2.7.1.-), encoded by CKL13 or APK2A or CDKB2;2 or AT1G24650 or HSL1 or CIPK23 or CDPK2 or SK42 or TMK1 or CPK30 or CLV1 or CDKB2;1 or MPK17 or CPK6 or SKdZeta or CPK20 or AT3G49370 or SNRK2.2 or CRK or CPK13 or SRPK4 or PBL1 or AT3G56760 or CPK32 or CR4 or SK32 or CPK22 or CPK21 or CPK23 or AT4G08800 or CPK4 or CKI1 or AT4G17660 or BIN2 or CDPK6 or CKL6 or ckl4 or ckl3 or OST1 or CST or MPK14 or CPK26 or SNRK2.7 or CPK1 or CPK17 or CPK34 or AT5G22840 or AT5G22850 or CDPK9 or AT5G25930 or SK 11 or SnRK1.3 or ckl8 or AT5G47070 or SNRK2.5 or SNRK2.3.
- Nicotinamide D-ribonucleotide + H2O_c -> N-Ribosylnicotinamide + Orthophosphate_c in the cytosol. acid phosphatase survival protein SurE, putative (EC 3.1.3.5), encoded by AT1G72880 or AT4G14930.
- Maleamate + H2O_c -> Maleic acid + NH3_c in the cytosol. IAA-amino acid hydrolase 1 (ILR1) (EC 3.5.1.-), encoded by ILR1 or ATCES1 or ILL1.
- NAD+ + H2O_c -> AMP_c + Nicotinamide D-ribonucleotide in the cytosol. NAD+ phosphohydrolase (EC 3.1.4.1, 3.6.1.9), no gene assigned.

Subsystem: Nicotinate and nicotinamide metabolism